1-Deoxy-11-oxopentalenate (cpd31083) in ModelSEED biochemistry

formula C15H19O3, charge -1, mass 248.1412; SMILES C[C@@H]1C(=O)C[C@H]2C(C(=O)[O-])=C[C@@H]3CC(C)(C)CC312; InChIKey QNHNMKVZFMGGJB-OXJFZGGMSA-M

KEGG C20400

Formed in:
- NAD + 1-Deoxy-11beta-hydroxypentalenate <=> NADH + H+ + 1-Deoxy-11-oxopentalenate (rxn40045, EC 1.1.1.340)
Consumed in:
- NADPH + O2 + H+ + 1-Deoxy-11-oxopentalenate => H2O + NADP + Pentalenolactone D (rxn40043, EC 1.14.13.170)
- NADPH + O2 + H+ + 1-Deoxy-11-oxopentalenate => H2O + NADP + Neopentalenolactone D (rxn40044, EC 1.14.13.171)